Pathway figure: Preclinical and Clinical Studies for Sodium Tungstate: Application in Humans
Paper: Preclinical and Clinical Studies for Sodium Tungstate: Application in Humans. Romina Bertinat, et al. J Clin Cell Immunol. 2015 Feb;6(1):285. PMC4435618, F1
Possible Homo sapiens genes, matched automatically to the figure's text: GRB2, IRS2, GSK3B
Possible Mus musculus genes, matched automatically to the figure's text: ras, Grb2, Irs2, Gsk3b, gs, Gs

Caption: NaW does not directly activate IR, or other tyrosine kinase receptors, such as EGF or IGF receptors in hepatocytes. Rather, it activates Gαi2 and Gβγ subunits of GPCR, to stimulate the activity of the small GTPase Ras, initiating the signaling transduction through sequential phosphorylation of Raf-1, MEK1/2 and ERK1/2, which in turn phosphorylates GSK3β and p90rsk. Phosphorylated GSK3β is inactive and alleviates the inhibitory phosphorylation over GS, favoring activation of glycogen synthesis. Although it has not been demonstrated for NaW action, p90rsk is known to be involved in GSK3β inactivation, PP1 activation and negative feedback upstream in the pathway through inactivation of SOS. PP1 is the main phosphatase activity participating in GS dephosphorylation and stimulation of glycogen synthesis, but the actual participation of NaW in PP1 activation remains to be established. In parallel, NaW-madiated ERK1/2 activation stimulates c-fos and c-jun, and inhibits PGC-1 transcriptional expression through yet unknown mechanisms. Since PGC-1 is a positive modulator, whereas c-fos and c-jun are negative regulators of the transactivation of gluconeogenic genes, NaW action finally induces down-regulation of gluconeogenic enzymes and, hence, the gluconeogenic pathway. In IRS2 KO mice, NaW was unable to exert consistent effects on glycogen synthesis and gluconeogenesis, highlighting the importance of IRS2 in NaW signaling pathway in hepatocytes. White letter: proteins are modified after NaW treatment. Black letter: proteins involved in the normal pathway, which are expected to participate in NaW signaling, although it has not been determined; Yellow letter: evidence supports these proteins as potentially involved in NaW signalling; ?: regulatory mechanisms that have not been confirmed for NaW signalling; P: phosphorylation.
